# hsa-let-7a-3p
Organism: Homo sapiens
Identifier: MIMAT0004481

Regulation collected from pathway and interaction resources:
1. CEBPA (CCAAT/enhancer-binding protein alpha) induces transcription of hsa-let-7a-3p [TransmiR; PMID 26962302]
2. MITF (Microphthalmia-associated transcription factor) regulates transcription of hsa-let-7a-3p [TransmiR; PMID 19056895]
3. MYC (Myc proto-oncogene protein) represses transcription of hsa-let-7a-3p [TransmiR; PMID 21903590]
4. NFKB1 (Nuclear factor NF-kappa-B p105 subunit) induces transcription of hsa-let-7a-3p [TransmiR; PMID 22348059]
5. TNF (Tumor necrosis factor) induces transcription of hsa-let-7a-3p [TransmiR; PMID 26378151]
6. YY1 (Transcriptional repressor protein YY1) represses transcription of hsa-let-7a-3p [TransmiR; PMID 23676502]